Celsr2 (MGI:MGI:1858235)
GO-CAM causal activity model. Organism: Mus musculus.

Annotated activities:
- Celsr2 acts causally upstream of or within cilium movement (occurs in ependymal cell) [mutant phenotype: PMID 20473291]
- Celsr2 acts causally upstream of or within cerebrospinal fluid secretion [genetic interaction: PMID 20473291]
- Celsr2 acts causally upstream of or within neuron migration (occurs in hindbrain; results in movement of motor neuron) [mutant phenotype: PMID 20631168]
- Celsr2 acts causally upstream of or within ventricular system development (results in development of 3rd ventricle) [mutant phenotype: PMID 21746835]
- Celsr2 acts causally upstream of or within cilium assembly (occurs in ependymal cell) [genetic interaction: PMID 20473291]
- Celsr2 acts causally upstream of or within ventricular system development (results in development of lateral ventricle) [mutant phenotype: PMID 21746835]
- Celsr2 acts causally upstream of or within regulation of protein localization [mutant phenotype: PMID 20473291]
Other statements:
- Celsr2 (located in plasma membrane) [sequence orthology: PMID 19474315]